Reaction: NADH + acetyl-CoA + butanoyl-CoA + H(+) = (2E)-hexenoyl-CoA + CoA + NAD(+) + H2O
Mass and charge balanced.

The same reaction in each source database:
- BiGG: Acetyl-CoA + H+ + Nicotinamide adenine dinucleotide - reduced + Butanoyl-CoA = Coenzyme A + H2O H2O + Nicotinamide adenine dinucleotide + Trans-Hex-2-enoyl-CoA
- VMH: Water + Nicotinamide adenine dinucleotide + Coenzyme A + trans-Hex-2-enoyl-CoA => h + Nicotinamide adenine dinucleotide - reduced + Acetyl-CoA + Butanoyl-CoA
- VMH: Nicotinamide adenine dinucleotide + Coenzyme A + Water + trans-Hex-2-enoyl-CoA => h + Nicotinamide adenine dinucleotide - reduced + Acetyl-CoA + Butanoyl-CoA

Names: Fatty Acid Beta Oxidation (C6:1->C4:0), Mitochondrial; Fatty Acid Beta Oxidation (C6:1->C4:0), Peroxisomal

Source identifiers: BiGG FAOXC61C4m, BiGG FAOXC61C4x, VMH FAOXC61C4m, VMH FAOXC61C4x
MetaNetX MNXR157404
